two-component system, OmpR family, response regulator VanR
KEGG ortholog K18349
Symbol: vanRC, vanRE, vanRG

Pathways:
Vancomycin resistance (map01502)
Two-component system (map02020)

Modules:
Vancomycin resistance, D-Ala-D-Ser type (M00652)

Functional classification:
KEGG Orthology (KO) > Brite Hierarchies > Protein families: signaling and cellular processes > Two-component system
KEGG Orthology (KO) > Brite Hierarchies > Protein families: signaling and cellular processes > Antimicrobial resistance genes
Two-component system > OmpR family > VanS-VanR (VanE type vancomycin resistance)
Antimicrobial resistance genes > Gene sets > Vancomycin resistance modules > Vancomycin resistance, D-Ala-D-Ser type

Cross-references:
COG: COG0745
GO: 0000156

References:
Hong HJ et al. Vancomycin resistance VanS/VanR two-component systems. Adv Exp Med Biol 631:200-13 (2008) doi:10.1007/978-0-387-78885-2_14
